TNFSF11: innate immunity interactions
Curated in InnateDB. Organism: Homo sapiens.

Complex of 3 interactors (transcriptional regulation; TNFSF11 dna). chromatin immunoprecipitation assay, oral squamous cell carcinoma cell line, PMID 19671684